pyrimidine nucleobases salvage I

Organism: Escherichia coli K-12 MG1655
Source: EcoCyc 27.1

Reaction steps:
1. 5-phospho-α-D-ribose 1-diphosphate + uracil => diphosphate + UMP (EC 2.4.2.9; URACIL-PRIBOSYLTRANS-RXN)
   enzyme: uracil phosphoribosyltransferase, encoded by upp (b2498); cofactors: Mg2+; activated by GTP, ppGpp; inhibited by 5-fluorouracil (competitive), a uridine nucleotide; Km 5-phospho-α-D-ribose 1-diphosphate 73 µM, uracil 0.63 µM, uracil 7 µM, 5-phospho-α-D-ribose 1-diphosphate 300 µM; evidence: experimental, PMID 3513846, 8856065. Note: GTP lowered the Km and increased the Vmax for PRPP in a pH-dependent manner, but did not affect the Km for uracil [PMID 3513846]. However, [PMID 8856065] found that GTP lowered the Km for PRPP, but the Vmax was not affected.

Genes (1): upp

Identifier: PWY-7183
Synonyms: uracil salvage
Pathway class: Pyrimidine Nucleotides Salvage
Part of: superpathway of pyrimidine nucleobases salvage; pyrimidine nucleobases salvage II; superpathway of pyrimidine ribonucleosides salvage
Linked pathways: uracil -> transport; UMP -> UTP and CTP de novo biosynthesis

Summary:
General Background

The essential ribonucleoside triphosphates (UTP and CTP) can be synthesized either de novo (see superpathway of pyrimidine ribonucleotides de novo biosynthesis) or by utilizing free pyrimidine bases (uracil and cytosine) or their nucleosides (uridine and cytidine) by importing them from the environment. Both free bases and nucleosides can be imported into the cell by specialized transporters [PMID 8982282, 22616996, 22857534]. On the other hand, nucleotides (which are phosphorylated) can not be imported due to their negative charge, and thus can not be salvaged from the environment.

Salvage is very important for many types of organisms and cells. Any of the pyrimidine bases and pyrimidine nucleosides can in theory serve as a total source of pyrimidine for ribonucleoside triphosphates biosynthesis (and subsequently for deoxyribonucleoside triphosphates synthesis). It is well documented that yeast prefer to salvage nucleobases, while animals prefer the salvage of nucleosides.

About This Pathway

The key enzyme in the salvage of the pyrimidine nucleobase uracil is uracil phosphoribosyltransferase (UPRT) (EC 2.4.2.9), which transfers a phosphoribosyl group from 5-phospho-α-D-ribose 1-diphosphate (PRPP) to uracil, generating UMP in a single step. The enzyme is found in archaea, bacteria, lower eukaryotes and plants [PMID 16660311, 216696, 2189783, 8856065, 11773618, 14658380]. 

Mammals lack the enzyme, and thereby are unable to perform the one-step salvage of uracil [PMID 15685165] and are limited to recycling pyrimidine nucleosides via uridine kinases (see pyrimidine ribonucleosides salvage I).

Some archaea, bacteria and lower eukaryotes that possess the enzyme cytosine/isoguanine deaminase (EC 3.5.4.1) are also able to salvage exogenously supplied cytosine by converting it to uracil (see pyrimidine nucleobases salvage II).
